Organism: Actinobacillus pleuropneumoniae serotype 3 (strain JL03)

Member: Anhydro-N-acetylmuramic acid kinase, gene anmK (APJL_1562), UniProt B0BRC9, EC 2.7.1.170
  1,6-anhydro-N-acetyl-beta-muramate + ATP + H2O = N-acetyl-D-muramate 6-phosphate + ADP + H(+) [RHEA:24952]
  Evidence for the pathway: by sequence model
Member: N-acetylmuramic acid 6-phosphate etherase, gene murQ (APJL_1563), UniProt B0BRD0, EC 4.2.1.126
  N-acetyl-D-muramate 6-phosphate + H2O = N-acetyl-D-glucosamine 6-phosphate + (R)-lactate [RHEA:26410]
  Evidence for the pathway: by sequence model
Member: Beta-hexosaminidase, gene nagZ (APJL_1130), UniProt B0BQ51, EC 3.2.1.52
  Hydrolysis of terminal non-reducing N-acetyl-D-hexosamine residues in N-acetyl-beta-D-hexosaminides.
  Location: Cytoplasm
  Evidence for the pathway: by sequence model

Pathway: peptidoglycan recycling (cell wall biogenesis) in Actinobacillus pleuropneumoniae serotype 3 (strain JL03).
